Reaction: copper(II) chloride (MNXM47633) [side 1] = copper(II) chloride (MNXM47633) [side 2]
Mass and charge balanced. Transport between compartments.
Compounds:
- copper(II) chloride (MNXM47633; chebi:49553), Cl2Cu, charge 0, SMILES Cl[Cu]Cl

The same reaction in each source database:
- ModelSEED: copper (II) chloride [inside] = copper (II) chloride [outside]

Names: TrnRxn_cpd30657

Source identifiers: ModelSEED rxn39115
MetaNetX MNXR182723
